5-[6-[(4-methyl-1-piperazinyl)methyl]-1-benzimidazolyl]-3-[(1R)-1-[2-(trifluoromethyl)phenyl]ethoxy]-2-thiophenecarboxamide
Type: chemical
Organism: Homo sapiens
Identifier: CHEBI:91333

Targets:
5-[6-[(4-methyl-1-piperazinyl)methyl]-1-benzimidazolyl]-3-[(1R)-1-[2-(trifluoromethyl)phenyl]ethoxy]-2-thiophenecarboxamide (chemical) down-regulates the activity of PLK1 by chemical inhibition. PMID 22037378
5-[6-[(4-methyl-1-piperazinyl)methyl]-1-benzimidazolyl]-3-[(1R)-1-[2-(trifluoromethyl)phenyl]ethoxy]-2-thiophenecarboxamide (chemical) down-regulates PLK1 by chemical inhibition. Other